Pathway figure: Canonical Wnt signaling pathway
Paper: Wnt/β-Catenin Signaling in Liver Development, Homeostasis, and Pathobiology. Jacquelyn O. Russell, et al. Annu Rev Pathol. ;13:351-378. PMC5927358, F1
Text mining of the figure suggests these Homo sapiens genes: APC, CAT, LRP6, LRP5, RNF43, ZNRF3
Text mining of the figure suggests these Mus musculus genes: lgr, Apc, Cat, Lrp6, Lrp5, Rnf43, Znrf3

Caption: The canonical Wnt signaling pathway. (a) In the absence of Wnt binding to its receptor (Frizzled) and coreceptor (LRP5/6), β-catenin is phosphorylated by its destruction complex and targeted for proteasomal degradation by βTRCP. The Frizzled receptor is targeted for proteasomal degradation via the activity of ZNRF3/RNF43. (b) Upon release of biologically active Wnt from a neighboring cell by cargo receptor Wntless, the Wnt protein binds its receptor and coreceptor, which triggers recruitment of the β-catenin destruction complex to the plasma membrane through scaffolding protein Dishevelled. This interaction is further stabilized by R-spondin binding to an LGR receptor. β-catenin cannot be phosphorylated, accumulates in the cytoplasm, and translocates to the nucleus to bind the TCF/LEF family of transcription factors to induce target gene transcription. Abbreviations: APC, adenomatous polyposis coli; β-cat, β-catenin; βTRCP, β-transducin repeat-containing protein; CK1α, casein kinase 1α; Dvl, Dishevelled; GSK3β, glycogen synthase kinase 3β; LGR, leucine-rich repeat-containing G protein–coupled receptor; LRP, lipoprotein receptor-related protein; RNF43, ring finger 43; TCF/LEF, T cell factor/lymphoid enhancer factor; ZNRF3, zinc and ring finger 3.
